Pathway: UMP biosynthesis via de novo pathway
Organism: Dinoroseobacter shibae (strain DSM 16493 / NCIMB 14021 / DFL 12)

Class: Pyrimidine metabolism

Sub-pathway: (S)-dihydroorotate from bicarbonate
Step 2 of 3: Aspartate carbamoyltransferase catalytic subunit, gene pyrB (Dshi_3091), UniProt A8LL75, EC 2.1.3.2
  carbamoyl phosphate + L-aspartate = N-carbamoyl-L-aspartate + phosphate + H(+) [RHEA:20013]
  Function: Catalyzes the condensation of carbamoyl phosphate and aspartate to form carbamoyl aspartate and inorganic phosphate, the committed step in the de novo pyrimidine nucleotide biosynthesis pathway.
  Evidence for the pathway: by sequence model

Sub-pathway: UMP from orotate
Step 1 of 2: Orotate phosphoribosyltransferase, gene pyrE (Dshi_2372), UniProt A8LRS7, EC 2.4.2.10
  orotidine 5'-phosphate + diphosphate = orotate + 5-phospho-alpha-D-ribose 1-diphosphate [RHEA:10380]
  Cofactors: Mg(2+)
  Evidence for the pathway: by sequence model
